EC 2.7.1.127: inositol-trisphosphate 3-kinase (BRENDA) (part 3 of 8)
Reaction: ATP + 1D-myo-inositol 1,4,5-trisphosphate = ADP + 1D-myo-inositol 1,3,4,5-tetrakisphosphate

Inhibitors (-):
- All inhibitors display a mixed-type inhibition with respect to ATP and a noncompetitive inhibition with respect to 1D-myo-inositol 1,4,5-triphosphate. Mutagenesis studies reveal that both the calmodulin binding and the ATP binding domains in IP3K are involved in inhibitor binding. Most discovered potent IP3K inhibitors exert antiproliferative effects on cultured cells in vitro or in animal experiments and tumor treatment studies in vivo.; Reversal of enzyme inhibition by addition of Triton X-100 and Ca2+-calmodulin.; Gallus gallus [Mayr 2007]
- All inhibitors display a mixed-type inhibition with respect to ATP and a noncompetitive inhibition with respect to 1D-myo-inositol 1,4,5-triphosphate. Mutagenesis studies reveal that both the calmodulin binding and the ATP binding domains in IP3K are involved in inhibitor binding. Most discovered potent IP3K inhibitors exert antiproliferative effects on cultured cells in vitro or in animal experiments and tumor treatment studies in vivo.; The flavonoids myricetin, 3',4',7,8-tetrahydroxyflavone, and epigallocatechin-3-gallate have a markedly stronger effect on isoforms A and C than on isoform B; Rattus norvegicus [Mayr 2007]
- All inhibitors display a mixed-type inhibition with respect to ATP and a noncompetitive inhibition with respect to inositol-1,4,5-trisphosphate. Mutagenesis studies reveal that both the calmodulin binding and the ATP binding domains in IP3K are involved in inhibitor binding. Most discovered potent IP3K inhibitors exert antiproliferative effects on cultured cells in vitro or in animal experiments and tumor treatment studies in vivo.; All inhibitors display a mixed-type inhibition with respect to ATP and a noncompetitive inhibition with respect to Ins(1,4,5)P3. Mutagenesis studies reveal that both the calmodulin binding and the ATP binding domains in IP3K are involved in inhibitor binding. Most discovered potent IP3K inhibitors exert antiproliferative effects on cultured cells in vitro or in animal experiments and tumor treatment studies in vivo.; Homo sapiens [Mayr 2007]
- IC50 values, overiew, inhibitory potency of the synthetic and plant phenolics, no inhibition by chlorogenic acid; Homo sapiens [Mayr 2005]
- IC50 values, overiew, no inhibition by chlorogenic acid, poor inhibition by rose bengal, and ellagic acid; Rattus norvegicus [Mayr 2005]
- IC50 values, overiew, the inhibition by the synthetic or plant phenols can in some cases be partially or completely reversed by Triton X-100, no inhibition by chlorogenic acid and by Rose Bengal; Gallus gallus [Mayr 2005]
- enzyme contains several motifs susceptible to a variety of proteases; Rattus norvegicus [Lee 1990]
- in order to inhibit the metastasis-promoting activity of ITPKA, both its actin bundling and its InsP3kinase activity has to be blocked, inhibitor library screening, overview; Homo sapiens [Schroeder 2013]
- inhibitor binding structures and mechanism, scyllo-inositol pentakisphosphate, scyllo-inositol hexakisphosphate, scyllo-inositol monophosphate, and scyllo-inositol S-bisphosphates are poor inhibitors; Rattus norvegicus [Kwon 2003]
- not inhibited by GTP or 5'-guanylylimidodiphosphate; Rattus norvegicus [Irvine 1986]
- poor inhibition by adenophostin analogues xylo-furanophostin and furanophostin, by L-myo-inositol 2,4,5-trisphosphate, synthetic bicyclic inositol trisphosphate R epimer, and by epi-1D-myo-inositol 1,3,6-trisphosphate; Rattus norvegicus [Poinas 2005]
- (2'S)-1D-1,2-O-[(2'-phosphoryloxy)propane-1',3'-diyl]-myo-inositol 4,5-bisphosphate (synthetic bicyclic inositol trisphosphate S epimer, IC50 is 0.156 mM); Rattus norvegicus [Poinas 2005]
- 1D-myo-inositol 1,3,4,5-tetrakisphosphate (marked product inhibition, isoforms A and B); Rattus norvegicus [Nalaskowski 2003]
- 1D-myo-inositol 1,3,4,5-tetrakisphosphate (product inhibition, IC50 is 0.013 mM); Rattus norvegicus [Poinas 2005]
- 1D-myo-inositol 1,4,5-trisphosphate (recombinant, catalytically active fragment of isoform C, substrate inhibition by high concentrations); Rattus norvegicus [Nalaskowski 2003]
- 1D-myo-inositol 1,4,5-trisphosphate (substrate inhibition of the catalytic domain); Homo sapiens [Gonzalez 2004]
- 2,3-diphosphoglycerate; Calyptocephallela gayi [Carrasco 1995]
- 2-[3,5-dimethyl-1-(4-nitrophenyl)-1H-pyrazol-4-yl]-5,8-dinitro-1H-benzo[de]isoquinoline-1,3(2H)-dione (BIP-4, BIP-4 is competitive to Ins(1,4,5)P3 and shows high selectivity for the Ins(1,4,5)P3 binding pocket, BIP-4 does not block the actin bundling activity of ITPKA); Homo sapiens [Windhorst 2017]
- 3',4',7,8-tetrahydroxyflavone; Homo sapiens, Rattus norvegicus [Mayr 2007]
- 3',4',7,8-tetrahydroxyflavone (inhibition of isozyme A, mixed-type versus ATP, noncompetitive versus 1D-myo-inositol 1,4,5-trisphosphate); Homo sapiens [Mayr 2005]
- 3',4',7,8-tetrahydroxyflavone (mixed-type versus ATP, noncompetitive versus 1D-myo-inositol 1,4,5-trisphosphate); Gallus gallus, Rattus norvegicus [Mayr 2005]
- 3',4',7,8-tetrahydroxyflavone (the point mutant K336Q reveals a drastically reduced inhibition by THF. Substitution of Lys336 leads to a 260fold increase in the IC50. On the other hand, kinetic parameters of the enzyme with respect to both substrates are nearly unchanged. This region shows high homology between IP3K isoforms.); Gallus gallus [Mayr 2007]
- 7-methylsulfanyl-3-phenyl-[1,3,4]thiadiazolo[2,3-c][1,2,4]triazin-4-one (55% inhibition at 0.04 mM); Homo sapiens [Schroeder 2013]
- aurintricarboxylic acid; Gallus gallus, Homo sapiens, Rattus norvegicus [Mayr 2007]
- aurintricarboxylic acid (inhibition of isozyme A and isozyme B, mixed-type versus ATP, noncompetitive versus 1D-myo-inositol 1,4,5-trisphosphate); Homo sapiens [Mayr 2005]
- aurintricarboxylic acid (mixed-type versus ATP, noncompetitive versus 1D-myo-inositol 1,4,5-trisphosphate); Gallus gallus [Mayr 2005]
- aurintricarboxylic acid (strong inhibition, mixed-type versus ATP, noncompetitive versus 1D-myo-inositol 1,4,5-trisphosphate); Rattus norvegicus [Mayr 2005]
- Ca2+; Rattus norvegicus, Bos taurus [Irvine 1986, Takazawa 1988]
- Ca2+ (at 1 mM free Ca2+); Rattus norvegicus [Takazawa 1988]
- Ca2+ (at concentrations higher than 0.01-0.1 mM); Bos taurus [Wang 1995]
- Ca2+ (at higher concentrations); Homo sapiens [Lin 1993]
- Ca2+ (isoforms A and B, above 0.01 mM); Rattus norvegicus [Woodring 1997]
- Ca2+ at 0.1 mM, slight; Rattus norvegicus [Johanson 1988]
- CdCl2; Calyptocephallela gayi [Carrasco 1995]
- chlorogenic acid; Gallus gallus, Homo sapiens, Rattus norvegicus [Mayr 2007]
- chlorpromazine (calmodulin-antagonist, inhibits Ca2+-activated enzyme activity); Sus scrofa, Cavia porcellus [Yamaguchi 1987, Kimura 1987]
- D-2-deoxyinositol 1,3,4,5-tetrakisphosphate (strong inhibition of isozyme A, IC50 is 0.0054 mM); Rattus norvegicus [Poinas 2005]
- D-2-deoxyinositol 1,4,5-trisphosphate (strong inhibition of isozyme A, IC50 is 0.0017 mM); Rattus norvegicus [Poinas 2005]
- D-3-deoxyinositol 1,4,6-trisphosphate (strong inhibition of isozyme A, IC50 is 0.0014 mM); Rattus norvegicus [Poinas 2005]
- D-6-deoxyinositol 1,3,4,5-tetrakisphosphate (strong inhibition of isozyme A, IC50 is 0.0051 mM); Rattus norvegicus [Poinas 2005]
- D-myo-inositol 1,4,5-trisphosphate (strong inhibition, purified recombinant enzyme, IC50 value is 0.003 mM in absence of Ca2+); Rattus norvegicus [Kwon 2003]
- D-myo-inositol 2,4,5-trisphosphate (IC50 is 0.117 mM); Rattus norvegicus [Poinas 2005]
- D-scyllo-inositol 1,2,3,4-tetrakisphosphate (purified recombinant enzyme, IC50 value is above 0.1 mM in absence of Ca2+); Rattus norvegicus [Kwon 2003]
- D-scyllo-inositol 1,2,4-trisphosphate (purified recombinant enzyme, IC50 value is 0.044 mM in absence of Ca2+); Rattus norvegicus [Kwon 2003]
- EGTA (Ca2+/calmodulin-activated enzyme); Homo sapiens, Bos taurus, Rattus norvegicus, Xenopus laevis [Lin 1993, Takazawa 1988, Hague 1999]
- ellagic acid; Gallus gallus, Homo sapiens, Rattus norvegicus [Mayr 2007]
- ellagic acid (inhibition of isozyme B, slight inhibition of isozyme A, mixed-type versus ATP, noncompetitive versus 1D-myo-inositol 1,4,5-trisphosphate); Homo sapiens [Mayr 2005]
- ellagic acid (mixed-type versus ATP, noncompetitive versus 1D-myo-inositol 1,4,5-trisphosphate); Gallus gallus [Mayr 2005]
- epicatechin-3-gallate; Gallus gallus, Homo sapiens, Rattus norvegicus [Mayr 2007]
- epicatechin-3-gallate (mixed-type versus ATP, noncompetitive versus 1D-myo-inositol 1,4,5-triphosphate); Rattus norvegicus [Mayr 2005]
- epicatechin-3-gallate (mixed-type versus ATP, noncompetitive versus 1D-myo-inositol 1,4,5-trisphosphate); Gallus gallus [Mayr 2005]
- epicatechin-3-gallate (slight inhibition of isozyme A and isozyme B, mixed-type versus ATP, noncompetitive versus 1D-myo-inositol 1,4,5-trisphosphate); Homo sapiens [Mayr 2005]
- epigallocatechin-3-gallate; Gallus gallus, Homo sapiens, Rattus norvegicus [Mayr 2007]
- epigallocatechin-3-gallate (inhibition of isozyme A, mixed-type versus ATP, noncompetitive versus 1D-myo-inositol 1,4,5-trisphosphate); Homo sapiens [Mayr 2005]
- epigallocatechin-3-gallate (mixed-type versus ATP, noncompetitive versus 1D-myo-inositol 1,4,5-triphosphate); Rattus norvegicus [Mayr 2005]
- epigallocatechin-3-gallate (mixed-type versus ATP, noncompetitive versus 1D-myo-inositol 1,4,5-trisphosphate); Gallus gallus [Mayr 2005]
- F-actin; Homo sapiens [Windhorst 2009]
- gossypol; Gallus gallus, Homo sapiens, Rattus norvegicus [Mayr 2007]
- gossypol (inhibition of isozyme A and isozyme B, mixed-type versus ATP, noncompetitive versus 1D-myo-inositol 1,4,5-trisphosphate); Homo sapiens [Mayr 2005]
- gossypol (mixed-type versus ATP, noncompetitive versus 1D-myo-inositol 1,4,5-trisphosphate); Gallus gallus, Rattus norvegicus [Mayr 2005]
- heparin (mixed-type inhibition); Bos taurus [Takazawa 1989a]
- hypericin; Gallus gallus, Homo sapiens, Rattus norvegicus [Mayr 2007]
- hypericin (inhibition of isozyme A and isozyme B, mixed-type versus ATP, noncompetitive versus 1D-myo-inositol 1,4,5-trisphosphate); Homo sapiens [Mayr 2005]
- hypericin (mixed-type versus ATP, noncompetitive versus 1D-myo-inositol 1,4,5-triphosphate); Rattus norvegicus [Mayr 2005]
- hypericin (mixed-type versus ATP, noncompetitive versus 1D-myo-inositol 1,4,5-trisphosphate); Gallus gallus [Mayr 2005]
- inositol phosphate inhibitory effects of all possible 38 regioisomers of synthetic inositol phosphates, only inositol trisphosphates and tetrakisphosphates inhibit, not or very weak: inositol monophosphates, bisphosphates and pentakisphosphates, the recognition of myo-inositol phosphate regioisomers is highly structure-selective; Rattus norvegicus [Choi 1997]
- KN-62 (calmodulin-dependent protein kinase II inhibitor; prevents the Ca2+/calmodulin-mediated activation); Xenopus laevis [Hague 1999]
- KN-62 (calmodulin-dependent protein kinase II inhibitor; prevents the carbachol- or UTP-mediated activation); Homo sapiens, Rattus norvegicus [Communi 1997]
- KN-93 (calmodulin-dependent protein kinase II inhibitor; prevents the Ca2+/calmodulin-mediated activation); Xenopus laevis [Hague 1999]
- KN-93 (calmodulin-dependent protein kinase II inhibitor; prevents the carbachol- or UTP-mediated activation); Homo sapiens, Rattus norvegicus [Communi 1997]
- L-scyllo-inositol 1,2,3,4-tetrakisphosphate (purified recombinant enzyme, IC50 value is above 0.1 mM in absence of Ca2+); Rattus norvegicus [Kwon 2003]
- L-scyllo-inositol 1,2,4-trisphosphate (purified recombinant enzyme, IC50 value is 0.006 mM in absence of Ca2+); Rattus norvegicus [Kwon 2003]
- myricetin; Gallus gallus, Homo sapiens, Rattus norvegicus [Mayr 2007]
- myricetin (inhibition of isozyme A, mixed-type versus ATP, noncompetitive versus 1D-myo-inositol 1,4,5-trisphosphate); Homo sapiens [Mayr 2005]
- myricetin (mixed-type versus ATP, noncompetitive versus 1D-myo-inositol 1,4,5-trisphosphate); Gallus gallus, Rattus norvegicus [Mayr 2005]
- N-(1,2-benzoxazol-3-yl)-4-methylbenzamide (68% inhibition at 0.04 mM, mixed type inhibitor, that is nearly completely taken up by H1299 cells and remains stable after cellular uptake, the compound exhibits a robust stability and a high membrane permeability. The inhibitor provides the possibility to partly inhibit the metastasis-promoting effect of ITPKA in lung tumor cells. Inhibition mechanism of BAMB-4, overview); Homo sapiens [Schroeder 2013]
- N-(4-ethoxyphenyl)pyrazolo[1,5-a]pyridine-3-carboxamide (87% inhibition at 0.04 mM); Homo sapiens [Schroeder 2013]
- N-(6-Aminohexyl)-5-chloro-1-naphthalenesulfonamide (i.e. W-7, calmodulin-antagonist); Rattus norvegicus [Biden 1987]
- N-(6-Aminohexyl)-5-chloro-1-naphthalenesulfonamide (i.e. W-7, calmodulin-antagonist; inhibits Ca2+-activated enzyme activity); Sus scrofa, Cavia porcellus [Yamaguchi 1987, Kimura 1987]
- protein kinase A (isoforms A and B are differentially regulated via phosphorylation by the cAMP-dependent protein kinase, isoform A: stimulation in the presence or absence of Ca2+/calmodulin, isoform B: no effect on activity in the absence of Ca2+/calmodulin, 45% inhibition in the presence of Ca2+/calmodulin); Rattus norvegicus [Woodring 1997]
- Protein kinase C; Homo sapiens [Communi 1999]
- Protein kinase C (isoforms A and B are differentially regulated via phosphorylation by protein kinase C, isoform A: phosphorylated to the extent of 2 mol/mol, 72% inhibition in the absence of Ca2+/calmodulin, isoform B: phosphorylated to the extent of 2.7 mol/mol, no effect on activity in the absence of Ca2+/calmodulin, both isoforms are inhibited by 70% in the presence of Ca2+/calmodulin); Rattus norvegicus [Woodring 1997]
- Protein kinase C (negative regulatory function, phosphorylates the enzyme at Ser175, simultaneous phosphorylation at Ser109 and Ser175 also inactivates the enzyme); Rattus norvegicus [Xia 2005]
- Protein kinase C (negative regulatory function, phosphorylates the enzyme at a Ser residue); Sus scrofa [Xia 2005]
- Protein kinase C (negative regulatory function, phosphorylates the enzyme at a serine residue); Homo sapiens [Xia 2005]
- Protein kinase C (phosphorylates and inactivates enzyme); Homo sapiens, Bos taurus [Lin 1993, Wang 1995]
- Protein kinase C (protein kinase C alone, without CaM kinase II, inhibits in the presence of Ca2+ and calmodulin); Rattus norvegicus [Communi 1999]
- quercetin; Gallus gallus, Homo sapiens, Rattus norvegicus [Mayr 2007]
- quercetin (inhibition of isozyme A, mixed-type versus ATP, noncompetitive versus 1D-myo-inositol 1,4,5-trisphosphate); Homo sapiens [Mayr 2005]
- quercetin (mixed-type versus ATP, noncompetitive versus 1D-myo-inositol 1,4,5-trisphosphate); Gallus gallus, Rattus norvegicus [Mayr 2005]
- Rose bengal; Gallus gallus, Homo sapiens, Rattus norvegicus [Mayr 2007]
- Rose bengal (slight inhibition of isozyme B, mixed-type versus ATP, noncompetitive versus 1D-myo-inositol 1,4,5-trisphosphate); Homo sapiens [Mayr 2005]
- RS-20 (calmodulin antagonist, prevents the Ca2+/calmodulin-mediated activation); Xenopus laevis [Hague 1999]
- scyllo-inositol 1,2,3,5-tetrakisphosphate (weak inhibition, purified recombinant enzyme, IC50 value is 0.028 mM in absence of Ca2+); Rattus norvegicus [Kwon 2003]
- scyllo-inositol 1,2,3-trisphosphate (purified recombinant enzyme, IC50 value is 0.027 mM in absence of Ca2+); Rattus norvegicus [Kwon 2003]
- scyllo-inositol 1,2,4,5-tetrakisphosphate (weak inhibition, purified recombinant enzyme, IC50 value is 0.039 mM in absence of Ca2+); Rattus norvegicus [Kwon 2003]
- scyllo-inositol 1,3,5-trisphosphate (purified recombinant enzyme, IC50 value is 0.090 mM in absence of Ca2+); Rattus norvegicus [Kwon 2003]
- SDS; Rattus norvegicus [Takazawa 1990]
- SDS (complete inhibition at 0.1%, 1% Triton X-100 partially reverses); Bos taurus [Takazawa 1989b]
- TSH (thyroid-stimulating hormone, inhibits at a physiological concentration, inhibition is mimicked by dibuturyl cyclic AMP and forskolin, mechanism); Rattus norvegicus [Takazawa 1995]
- vanadate; Calyptocephallela gayi [Carrasco 1995]

Ki:
- dose-response curve of antiproliferative synthetic and plant polyphenolics inhibition; Gallus gallus [Mayr 2005]
- 0.00002 mM for epicatechin-3-gallate (IP3K-A, mixed-type with respect to ATP); Gallus gallus [Mayr 2007]
- 0.000043 mM for ellagic acid (IP3K-A, mixed-type with respect to ATP); Gallus gallus [Mayr 2007]
- 0.000043 mM for epicatechin-3-gallate (IP3K-A, non-competitive with respect to Ins(1,4,5)P3); Gallus gallus [Mayr 2007]
- 0.000059 mM for epigallocatechin-3-gallate (IP3K-A, mixed-type with respect to ATP); Gallus gallus [Mayr 2007]
- 0.000059 mM for epigallocatechin-3-gallate (IP3K-A, non-competitive with respect to Ins(1,4,5)P3); Gallus gallus [Mayr 2007]
- 0.00006 mM for ellagic acid (IP3K-A, non-competitive with respect to Ins(1,4,5)P3); Gallus gallus [Mayr 2007]
- 0.000061 mM for gossypol (IP3K-A, mixed-type with respect to ATP); Gallus gallus [Mayr 2007]
- 0.000074 mM for hypericin (IP3K-A, mixed-type with respect to ATP); Gallus gallus [Mayr 2007]
- 0.000077 mM for gossypol (IP3K-A, non-competitive with respect to Ins(1,4,5)P3); Gallus gallus [Mayr 2007]
- 0.000096 mM for aurintricarboxylic acid (IP3K-A, mixed-type with respect to ATP); Gallus gallus [Mayr 2007]
- 0.0001 mM for aurintricarboxylic acid (IP3K-A, non-competitive with respect to Ins(1,4,5)P3); Gallus gallus [Mayr 2007]
- 0.000156 mM for hypericin (IP3K-A, non-competitive with respect to Ins(1,4,5)P3); Gallus gallus [Mayr 2007]
- 0.000197 mM for quercetin (IP3K-A, non-competitive with respect to Ins(1,4,5)P3); Gallus gallus [Mayr 2007]
- 0.000312 mM for quercetin (IP3K-A, mixed-type with respect to ATP); Gallus gallus [Mayr 2007]
- 0.12 mM for N-(6-Aminohexyl)-5-chloro-1-naphthalenesulfonamide; Rattus norvegicus [Biden 1987]

IC50:
- RnIP3K-C including the calmodulin binding and the catalytic domain shows a 3-fold lower IC50 value for 3',4',7,8-tetrahydroxyflavone than RnIP3K including only the calmodulin binding domain. The maximum degree of inhibition is unchanged. Together with the finding that Ca2+-calmodulin partly reverses IP3K inhibition indicates a facilitating but not essential involvement of the calmodulin binding domain in inhibitor binding.; Rattus norvegicus [Mayr 2007]
- 0.000036 mM for ellagic acid (IP3K-A, maximal inhibition 75%); Gallus gallus [Mayr 2007]
- 0.000058 mM for gossypol (IP3K-A, maximal inhibition 100%); Gallus gallus [Mayr 2007]
- 0.000062 mM for aurintricarboxylic acid (IP3K-C, maximal inhibition 100%); Rattus norvegicus [Mayr 2007]
- 0.000094 mM for epicatechin-3-gallate (IP3K-A, maximal inhibition 100%); Gallus gallus [Mayr 2007]
- 0.00011 mM for aurintricarboxylic acid; Homo sapiens [Mayr 2007]
- 0.000115 mM for gossypol; Homo sapiens [Mayr 2007]
- 0.00012 mM for epigallocatechin-3-gallate (IP3K-A, maximal inhibition 100%); Gallus gallus [Mayr 2007]
- 0.000138 mM for aurintricarboxylic acid; Homo sapiens [Mayr 2007]
- 0.00015 mM for aurintricarboxylic acid (IP3K-A, maximal inhibition 100%); Gallus gallus [Mayr 2007]
- 0.00015 mM for epigallocatechin-3-gallate; Homo sapiens [Mayr 2007]
- 0.00015 mM for myricetin; Homo sapiens [Mayr 2007]
- 0.000157 mM for 2-[3,5-dimethyl-1-(4-nitrophenyl)-1H-pyrazol-4-yl]-5,8-dinitro-1H-benzo[de]isoquinoline-1,3(2H)-dione (pH and temperature not specified in the publication); Homo sapiens [Windhorst 2017]
- 0.00017 mM for hypericin (IP3K-A, maximal inhibition 100%); Gallus gallus [Mayr 2007]
- 0.00017 mM for hypericin (IP3K-C, maximal inhibition 100%); Rattus norvegicus [Mayr 2007]
- 0.00017 mM for Rose bengal (IP3K-C, maximal inhibition 100%); Rattus norvegicus [Mayr 2007]
- 0.000175 mM for gossypol (IP3K-C, maximal inhibition 100%); Rattus norvegicus [Mayr 2007]
- 0.00018 mM for 3',4',7,8-tetrahydroxyflavone; Homo sapiens [Mayr 2007]
- 0.00018 mM for hypericin; Homo sapiens [Mayr 2007]
- 0.00018 mM for quercetin (IP3K-A, maximal inhibition 80%); Gallus gallus [Mayr 2007]
- 0.00019 mM for 3',4',7,8-tetrahydroxyflavone (IP3K-C, maximal inhibition 75%); Rattus norvegicus [Mayr 2007]
- 0.00019 mM for 3',4',7,8-tetrahydroxyflavone (recombinant enzyme IP3K-C fragment comprising calmodulin binding and catalytic domain); Rattus norvegicus [Mayr 2007]
- 0.00021 mM for epigallocatechin-3-gallate (IP3K-C, maximal inhibition 100%); Rattus norvegicus [Mayr 2007]
- 0.00021 mM for hypericin; Homo sapiens [Mayr 2007]
- 0.00022 mM for ellagic acid; Homo sapiens [Mayr 2007]
- 0.00029 mM for 3',4',7,8-tetrahydroxyflavone (IP3K-A, maximal inhibition 97%); Gallus gallus [Mayr 2007]
- 0.00029 mM for 3',4',7,8-tetrahydroxyflavone (recombinant enzyme fragment comprising calmodulin binding domain); Gallus gallus [Mayr 2007]
- 0.00029 mM for myricetin (IP3K-C, maximal inhibition 62%); Rattus norvegicus [Mayr 2007]
- 0.0003 mM for quercetin; Homo sapiens [Mayr 2007]
- 0.00034 mM for gossypol; Homo sapiens [Mayr 2007]
- 0.000385 mM for epicatechin-3-gallate (IP3K-C, maximal inhibition 100%); Rattus norvegicus [Mayr 2007]
- 0.00039 mM for quercetin (IP3K-C, maximal inhibition 71%); Rattus norvegicus [Mayr 2007]
- 0.0004 mM for epicatechin-3-gallate; Homo sapiens [Mayr 2007]
- 0.00052 mM for Rose bengal; Homo sapiens [Mayr 2007]
- 0.00054 mM for myricetin (IP3K-A, maximal inhibition 85%); Gallus gallus [Mayr 2007]
- 0.00055 mM for ellagic acid; Homo sapiens [Mayr 2007]
- 0.00056 mM for epicatechin-3-gallate; Homo sapiens [Mayr 2007]
- 0.00061 mM for 3',4',7,8-tetrahydroxyflavone (recombinant enzyme IP3K-C fragment comprising catalytic domain); Rattus norvegicus [Mayr 2007]
- 0.00069 mM for ellagic acid (IP3K-C, maximal inhibition 85%); Rattus norvegicus [Mayr 2007]
- 0.00125 mM for quercetin; Homo sapiens [Mayr 2007]
- 0.0014 mM for D-3-deoxyinositol 1,4,6-trisphosphate (strong inhibition of isozyme A, IC50 is 0.0014 mM); Rattus norvegicus [Poinas 2005]
- 0.0017 mM for D-2-deoxyinositol 1,4,5-trisphosphate (strong inhibition of isozyme A, IC50 is 0.0017 mM); Rattus norvegicus [Poinas 2005]
- 0.00219 mM for Rose bengal; Homo sapiens [Mayr 2007]
- 0.00278 mM for epigallocatechin-3-gallate; Homo sapiens [Mayr 2007]
- 0.003 mM for D-myo-inositol 1,4,5-trisphosphate (strong inhibition, purified recombinant enzyme, IC50 value is 0.003 mM in absence of Ca2+); Rattus norvegicus [Kwon 2003]
- 0.00312 mM for Rose bengal (IP3K-A, maximal inhibition 100%); Gallus gallus [Mayr 2007]
- 0.0034 mM for 3',4',7,8-tetrahydroxyflavone; Homo sapiens [Mayr 2007]
- 0.0042 mM for myricetin; Homo sapiens [Mayr 2007]
- 0.0051 mM for D-6-deoxyinositol 1,3,4,5-tetrakisphosphate (strong inhibition of isozyme A, IC50 is 0.0051 mM); Rattus norvegicus [Poinas 2005]
- 0.0054 mM for D-2-deoxyinositol 1,3,4,5-tetrakisphosphate (strong inhibition of isozyme A, IC50 is 0.0054 mM); Rattus norvegicus [Poinas 2005]
- 0.006 mM for L-scyllo-inositol 1,2,4-trisphosphate (purified recombinant enzyme, IC50 value is 0.006 mM in absence of Ca2+); Rattus norvegicus [Kwon 2003]
- 0.013 mM for 1D-myo-inositol 1,3,4,5-tetrakisphosphate (product inhibition, IC50 is 0.013 mM); Rattus norvegicus [Poinas 2005]
- 0.017 mM for N-(4-ethoxyphenyl)pyrazolo[1,5-a]pyridine-3-carboxamide (pH 7.5, 30°C, recombinant enzyme); Homo sapiens [Schroeder 2013]
- 0.027 mM for scyllo-inositol 1,2,3-trisphosphate (purified recombinant enzyme, IC50 value is 0.027 mM in absence of Ca2+); Rattus norvegicus [Kwon 2003]
- 0.028 mM for scyllo-inositol 1,2,3,5-tetrakisphosphate (weak inhibition, purified recombinant enzyme, IC50 value is 0.028 mM in absence of Ca2+); Rattus norvegicus [Kwon 2003]
- 0.036 mM for 7-methylsulfanyl-3-phenyl-[1,3,4]thiadiazolo[2,3-c][1,2,4]triazin-4-one (pH 7.5, 30°C, recombinant enzyme); Homo sapiens [Schroeder 2013]
- 0.037 mM for N-(1,2-benzoxazol-3-yl)-4-methylbenzamide (pH 7.5, 30°C, recombinant enzyme); Homo sapiens [Schroeder 2013]
- 0.039 mM for scyllo-inositol 1,2,4,5-tetrakisphosphate (weak inhibition, purified recombinant enzyme, IC50 value is 0.039 mM in absence of Ca2+); Rattus norvegicus [Kwon 2003]
- 0.044 mM for D-scyllo-inositol 1,2,4-trisphosphate (purified recombinant enzyme, IC50 value is 0.044 mM in absence of Ca2+); Rattus norvegicus [Kwon 2003]
- 0.0843 mM for 3',4',7,8-tetrahydroxyflavone (IP3K-A, K336Q mutant); Gallus gallus [Mayr 2007]
- 0.09 mM for scyllo-inositol 1,3,5-trisphosphate (purified recombinant enzyme, IC50 value is 0.090 mM in absence of Ca2+); Rattus norvegicus [Kwon 2003]
- 0.1 mM for D-scyllo-inositol 1,2,3,4-tetrakisphosphate (purified recombinant enzyme, IC50 value is above 0.1 mM in absence of Ca2+); Rattus norvegicus [Kwon 2003]
- 0.1 mM for L-scyllo-inositol 1,2,3,4-tetrakisphosphate (purified recombinant enzyme, IC50 value is above 0.1 mM in absence of Ca2+); Rattus norvegicus [Kwon 2003]
- 0.117 mM for D-myo-inositol 2,4,5-trisphosphate (IC50 is 0.117 mM); Rattus norvegicus [Poinas 2005]
- 0.156 mM for (2'S)-1D-1,2-O-[(2'-phosphoryloxy)propane-1',3'-diyl]-myo-inositol 4,5-bisphosphate (synthetic bicyclic inositol trisphosphate S epimer, IC50 is 0.156 mM); Rattus norvegicus [Poinas 2005]
- for chlorogenic acid (IC > 0.1); Homo sapiens [Mayr 2007]
- for chlorogenic acid (IP3K-A, IC > 0.1); Gallus gallus [Mayr 2007]
- for chlorogenic acid (IP3K-C, IC > 0.1); Rattus norvegicus [Mayr 2007]
- for F-actin (the full length form of inositol 1,4,5-trisphosphate-3-kinase-A bundles F-actin in a concentration dependent manner, inhibition of the initial rate of gelsolin induces F-actin severing and the degree of bundling are half maximal at an similar concentration of about 300 nM, whereas inhibition of the rate of actin depolymerization after dilution to 100 nM actin is half maximal at about 30 nM, the much lower EC 50 for the latter effect may reflect the high affinity of enzyme for binding to F actin); Homo sapiens [Windhorst 2009]

References:
[Irvine 1986] Irvine, R.F.; Letcher, A.J.; Heslop, J.P.; Berridge, M.J. The inositol tris/tetrakisphosphate pathway--demonstration of Ins(1,4,5)P3 3-kinase activity in animal tissues (1986), Nature, 320, 631-634.
[Lin 1993] Lin, A.; Wallace, R.W.; Barnes, S. Purification and properties of a human platelet inositol 1,4,5-trisphosphate 3-kinase (1993), Arch. Biochem. Biophys., 303, 412-420.
[Johanson 1988] Johanson, R.A.; Hansen, C.A.; Williamson, J.R. Purification of D-myo-inositol 1,4,5-trisphosphate 3-kinase from rat brain (1988), J. Biol. Chem., 263, 7465-7471.
[Lee 1990] Lee, S.Y.; Sim, S.S.; Kim, J.W.; Moon, K.H.; Kim, J.H.; Rhee, S.G. Purification and properties of D-myo-inositol 1,4,5-trisphosphate 3-kinase from rat brain. Susceptibility to calpain (1990), J. Biol. Chem., 265, 9434-9440.
[Takazawa 1990] Takazawa, K.; Lemos, M.; Delvaux, A.; Lejeune, C.; Dumont, J.E.; Erneux, C. Rat brain inositol 1,4,5-trisphosphate 3-kinase. Ca2(+)-sensitivity, purification and antibody production (1990), Biochem. J., 268, 213-217.
[Takazawa 1988] Takazawa, K.; Passareiro, H.; Dumont, J.E.; Erneux, C. Ca2+/calmodulin-sensitive inositol 1,4,5-trisphosphate 3-kinase in rat and bovine brain tissues (1988), Biochem. Biophys. Res. Commun., 153, 632-641.
[Biden 1987] Biden, T.J.; Comte, M.; Cox, J.A.; Wollheim, C.B. Calcium-calmodulin stimulates inositol 1,4,5-trisphosphate kinase activity from insulin-secreting RINm5F cells (1987), J. Biol. Chem., 262, 9437-9440.
[Takazawa 1989a] Takazawa, K.; Erneux, C. Inhibition of inositol 1,4,5-trisphosphate by heparin: basal and Ca2+/calmodulin-stimulated activity (1989), Biochem. J., 261, 1059.
[Takazawa 1989b] Takazawa, K.; Passareiro, H.; Dumont, J.E.; Erneux, C. Purification of bovine brain inositol 1,4,5-trisphosphate 3-kinase. Identification of the enzyme by sodium dodecyl sulphate/polyacrylamide-gel electrophoresis (1989), Biochem. J., 261, 483-488.
[Yamaguchi 1987] Yamaguchi, K.; Hirata, M.; Kuriyama, H. Calmodulin activates inositol 1,4,5-trisphosphate 3-kinase activity in pig aortic smooth muscle (1987), Biochem. J., 244, 787-791.
[Kimura 1987] Kimura, Y.; Hirata, M.; Yamaguchi, K.; Koga, T. Activation by calmodulin of inositol-1,4,5-trisphosphate 3-kinase in guinea pig peritoneal macrophages (1987), Arch. Biochem. Biophys., 257, 363-369.
[Carrasco 1995] Carrasco, M.A.; Figueroa, S. Inositol 1,4,5-trisphosphate 3-kinase activity in frog skeletal muscle (1995), Comp. Biochem. Physiol. B, 110, 747-753.
[Choi 1997] Choi, G.; Chang, Y.T.; Chung, S.K.; Choi, K.Y. Molecular interactions of all possible regioisomers of synthetic myo-inositol phosphates with inositol 1,4,5-trisphosphate 3-kinase (1997), Bioorg. Med. Chem. Lett., 7, 2709-2714.
[Wang 1995] Wang, X.L.; Akhtar, R.A.; Abdel-Latif, A.A. Purification and properties of D-myo-inositol 1,4,5-trisphosphate 3-kinase from bovine iris sphincter smooth muscle: effects of protein phosphorylation in vitro and in intact muscle (1995), Biochem. J., 308, 1009-1016.
[Takazawa 1995] Takazawa, K.; Go, M.; Endo, T.; Erneux, C.; Onaya, T. Inositol 1,4,5-trisphosphate 3-kinase activity in FRTL-5 cells: regulation of the enzyme activity by TSH (1995), J. Endocrinol., 144, 527-532.
[Hague 1999] Hague, F.; Matifat, F.; Brule, G.; Collin, T. The inositol (1,4,5)-trisphosphate 3-kinase of Xenopus oocyte is activated by CaMKII and involved in the regulation of InsP3-mediated Ca2+ release (1999), FEBS Lett., 449, 71-74.
[Communi 1997] Communi, D.; Vanweyenberg, V.; Erneux, C. D-myo-inositol 1,4,5-trisphosphate 3-kinase A is activated by receptor activation through a calcium:calmodulin-dependent protein kinase II phosphorylation mechanism (1997), EMBO J., 16, 1943-1952.
[Communi 1999] Communi, D.; Dewaste, V.; Erneux, C. Calcium-calmodulin-dependent protein kinase II and protein kinase C-mediated phosphorylation and activation of D-myo-inositol 1,4, 5-trisphosphate 3-kinase B in astrocytes (1999), J. Biol. Chem., 274, 14734-14742.
[Woodring 1997] Woodring, P.J.; Garrison, J.C. Expression, purification, and regulation of two isoforms of the inositol 1,4,5-trisphosphate 3-kinase (1997), J. Biol. Chem., 272, 30447-30454.
[Nalaskowski 2003] Nalaskowski, M.M.; Bertsch, U.; Fanick, W.; Stockebrand, M.C.; Schmale, H.; Mayr, G.W. Rat inositol 1,4,5-trisphosphate 3-kinase C is enzymatically specialized for basal cellular inositol trisphosphate phosphorylation and shuttles actively between nucleus and cytoplasm (2003), J. Biol. Chem., 278, 19765-19776.
[Kwon 2003] Kwon, Y.U.; Im, J.; Choi, G.; Kim, Y.S.; Choi, K.Y.; Chung, S.K. Synthesis of three enantiomeric pairs of scyllo-inositol phosphate and molecular interactions between all possible regioisomers of scyllo-inositol phosphate and inositol 1,4,5-trisphosphate 3-kinase (2003), Bioorg. Med. Chem. Lett., 13, 2981-2984.
[Xia 2005] Xia, H.J.; Yang, G. Inositol 1,4,5-trisphosphate 3-kinases: functions and regulations (2005), Cell Res., 15, 83-91.
[Poinas 2005] Poinas, A.; Backers, K.; Riley, A.M.; Mills, S.J.; Moreau, C.; Potter, B.V.; Erneux, C. Interaction of the catalytic domain of inositol 1,4,5-trisphosphate 3-kinase A with inositol phosphate analogues (2005), Chembiochem, 6, 1449-1457.
[Mayr 2005] Mayr, G.W.; Windhorst, S.; Hillemeier, K. Antiproliferative plant and synthetic polyphenolics are specific inhibitors of vertebrate inositol-1,4,5-trisphosphate 3-kinases and inositol polyphosphate multikinase (2005), J. Biol. Chem., 280, 13229-13240.
[Gonzalez 2004] Gonzalez, B.; Schell, M.J.; Letcher, A.J.; Veprintsev, D.B.; Irvine, R.F.; Williams, R.L. Structure of a human inositol 1,4,5-trisphosphate 3-kinase: substrate binding reveals why it is not a phosphoinositide 3-kinase (2004), Mol. Cell, 15, 689-701.
[Mayr 2007] Mayr, G.W.; Windhorst, S.; Hillemeier, K. Antiproliferative plant and synthetic polyphenolics are specific inhibitors of vertebrate inositol-1,4,5-trisphosphate 3-kinases and inositol polyphosphate multikinase. [Erratum to document cited in CA143:003106] (2007), J. Biol. Chem., 282, 35424.
[Windhorst 2009] Windhorst, S.; Fliegert, R.; Blechner, C.; Mollmann, K.; Hosseini, Z.; Gunther, T.; Eiben, M.; Chang, L.; Lin, H.Y.; Fanick, W.; Schumacher, U.; Brandt, B.; Mayr, G.W. Inositol-1,4,5-trisphosphate-3-kinase-A is a new cell motility-promoting protein that increases the metastatic potential of tumour cells by two functional activities (2009), J. Biol. Chem., 285, 5541-5554.
[Schroeder 2013] Schroeder, D.; Rehbach, C.; Seyffarth, C.; Neuenschwander, M.; Kries, J.V.; Windhorst, S. Identification of a new membrane-permeable inhibitor against inositol-1,4,5-trisphosphate-3-kinase A (2013), Biochem. Biophys. Res. Commun., 439, 228-234.
[Windhorst 2017] Windhorst, S.; Song, K.; Gazdar, A.F. Inositol-1,4,5-trisphosphate 3-kinase-A (ITPKA) is frequently over-expressed and functions as an oncogene in several tumor types (2017), Biochem. Pharmacol., 137, 1-9 .